Candidate Homo sapiens genes, from OCR of the figure and alias matching: ROCK1, RHOA, NOS3, ROCK2

Caption: Rho/ROCK crosstalk with NO in the vascular wall. Endothelium-derived NO diffuses into VSMCs, stimulates synthesis of cGMP and leads to the activation of cGK. cGK blocks Rho/ROCK signaling by phosphorylating GTP and GDP-bound RhoA at Ser188, which increases Rho binding to Rho GDI and results in the sequestration of RhoA into the cytosol. On the other hand, Rho/ROCK in endothelial cells inhibits eNOS expression and activity leading to endothelial dysfunction that underlies vascular diseases, such as atherosclerosis. cGK, cGMP-dependent protein kinase; cGMP, cyclic GMP; eNOS, endothelial nitric oxide synthase; NO, nitric oxide; VSMCs, vascular smooth muscle cells.
Paper: Rho/Rho-Associated Coiled-Coil Forming Kinase Pathway as Therapeutic Targets for Statins in Atherosclerosis. Naoki Sawada, et al. Antioxid Redox Signal. 2014 Mar 10;20(8):1251-1267. PMC3934442, F3
Pathway figure: Rho/Rho-Associated Coiled-Coil Forming Kinase Pathway as Therapeutic Targets for Statins in Atherosclerosis
